Pathway figure: Investigation of Pathogenic Genes in Chinese sporadic Hypertrophic Cardiomyopathy Patients by Whole Exome Sequencing
Paper: Investigation of Pathogenic Genes in Chinese sporadic Hypertrophic Cardiomyopathy Patients by Whole Exome Sequencing. Jing Xu, et al. Sci Rep. 2015;5:16609. PMC4647833, F3
Candidate Homo sapiens genes, from OCR of the figure and alias matching: CALM3, PLN, ANKRD1, CALR3, CASQ2, MYPN, SRI, ADRB2, NEXN, JPH2, MYOM1, ACTC1, TTN, ACTN2, RYR2, MYBPC3, TNNT2, VCL, TNNC1, NES, COX15, GLA, AGK, MYLK2, MYL12A, MYOZ2, MYL2, NEB, PRKAG2, FXN, RAF1, SLC25A4, MYL3, KLF10, TPMT, DES, MRPL3, LAMP2, SMAD3, FAS, TPM3, CSRP3, FOXK1

Caption: The network also includes 19 intermediate genes (white circle). Solid line indicates direct interaction, and dotted line indicates indirect interaction.
